# Zur regulon

Organism: Azoarcus sp. EbN1
Source: RegPrecise 3
Regulator type: Transcription factor
Regulation mode: repressor
Size: 5 genes in 1 operons
Method: comparative genomics reconstruction; positions are relative to the first gene's start codon

Regulated operons:
- zur-ebA1811-znuC-znuB-znuA. Site: GAAATGCTACAATGTTGCATTAG at 2 (score 6.8). Genes: zur (ebA1809): Zinc uptake regulation protein Zur; ebA1811: Hypothetical protein; znuC (ebA1812): Zinc ABC transporter, ATP-binding protein ZnuC; znuB (ebA1813): Zinc ABC transporter, inner membrane permease protein ZnuB; znuA (ebA1814): Zinc ABC transporter, periplasmic-binding protein ZnuA.

Biological process: Zinc homeostasis
Effector: Zinc ion, (Zn2+)
Regulator family: FUR
Regulator locus tag: ebA1809
Regulog: Zur - Various betaproteobacteria
